Organism: Borrelia garinii subsp. bavariensis (strain ATCC BAA-2496 / DSM 23469 / PBi) (Borreliella bavariensis)

Sub-pathway: (S)-lactate from pyruvate
Step 1 of 1: L-lactate dehydrogenase, gene ldh (BG0088), UniProt Q662S5, EC 1.1.1.27
  (S)-lactate + NAD(+) = pyruvate + NADH + H(+) [RHEA:23444]
  Regulation: Allosterically activated by fructose 1,6-bisphosphate (FBP).
  Location: Cytoplasm
  Function: Catalyzes the conversion of lactate to pyruvate.
  Evidence for the pathway: by sequence model

Pathway: pyruvate fermentation to lactate (fermentation) in Borrelia garinii subsp. bavariensis (strain ATCC BAA-2496 / DSM 23469 / PBi) (Borreliella bavariensis).
